Organism: Nitrosococcus oceani (strain ATCC 19707 / BCRC 17464 / JCM 30415 / NCIMB 11848 / C-107)

Sub-pathway: phosphatidylethanolamine from CDP-diacylglycerol
Step 2 of 2: Phosphatidylserine decarboxylase proenzyme, gene psd (Noc_2896), UniProt Q3J754, EC 4.1.1.65
  a 1,2-diacyl-sn-glycero-3-phospho-L-serine + H(+) = a 1,2-diacyl-sn-glycero-3-phosphoethanolamine + CO2 [RHEA:20828]
  Cofactors: pyruvate
  Location: Cell membrane; Peripheral membrane protein
  Function: Catalyzes the formation of phosphatidylethanolamine (PtdEtn) from phosphatidylserine (PtdSer).
  Evidence for the pathway: by sequence model

Pathway: phosphatidylethanolamine biosynthesis (phospholipid metabolism) in Nitrosococcus oceani (strain ATCC 19707 / BCRC 17464 / JCM 30415 / NCIMB 11848 / C-107).
